ZNF829: innate immunity interactions
Curated in InnateDB. Organism: Homo sapiens.

- ZNF829 interacts with AIM1 (physical association). anti tag coimmunoprecipitation, epithelial cell, embryonic kidney cell line, PMID 26186194
- ZNF829 interacts with TRIM28 (physical association). anti tag coimmunoprecipitation, epithelial cell, embryonic kidney cell line, PMID 26186194